# The TMEM164 Acyltransferase (TMEM164) Family (TC 9.B.457)

Transporter Classification Database family. Class 9: Incompletely Characterized Transport Systems; subclass 9.B: Putative transport proteins. 5 transport systems.

9.B.457.1.1  TMEM164 of 297 aas and 7 TMSs in a 1 + 5 + 1 TMS arrangement. See family description for details (Liu et al. 2023).
  Example: TMEM164 of Homo sapiens
  Protein: TMEM164 (Q5U3C3) - Transmembrane protein 164 - Homo sapiens (Human) - 7 TMS - Membrane / Multi-pass membrane protein

9.B.457.1.2  TMEM164 of 322 aas and 7 TMSs in a 1 + 4 + 1 + 1 TMS arrangement. TMEM164 in chicken might be involved in the positive regulation of intramuscular fat deposition in pectoralis (Wang et al. 2023).
  Example: TMEM164 of Gallus gallus (chicken)
  Protein: Q5ZHT8 - Transmembrane protein 164 - Gallus gallus (Chicken) - 6 TMS

9.B.457.1.3  TMEM164 protein of 303 aas and 7 TMSs in a 1 + 4 + 1 + 1 TMS arrangement.
  Example: TMEM164 of Thamnidium elegans
  Protein: KAI8063061.1 - TMEM164 family-domain-containing protein - Thamnidium elegans - 7 TMS

9.B.457.1.4  TMEM164 family protein of 303 aas and 7 TMSs in a 1 + 4 + 2 TMS arrangement.
  Example: TMEM164 of Nitzschia inconspicua
  Protein: KAG7354911 - KAG7354911.1 Tmem164 family protein - Nitzschia inconspicua - 5 TMS

9.B.457.1.6  Uncharacterized protein of 302 aas and 7 TMSs in a 1 + 5 + 1 TMS arrangement.
  Example: UP of Acanthamoeba castellanii
  Protein: XP_004341655.1 - uncharacterized protein ACA1_270640 - Acanthamoeba castellanii str. Neff - 5 TMS